Organism: Xenopus laevis (African clawed frog)

Member: Succinate dehydrogenase [ubiquinone] cytochrome b small subunit A, mitochondrial, gene sdhd-a, UniProt Q6AZR3
  Location: Mitochondrion inner membrane; Multi-pass membrane protein
  Function: Membrane-anchoring subunit of succinate dehydrogenase (SDH) that is involved in complex II of the mitochondrial electron transport chain and is responsible for transferring electrons from succinate to ubiquinone (coenzyme Q) (By similarity). SDH also oxidizes malate to the non-canonical enol form of oxaloacetate, enol-oxaloacetate. Enol-oxaloacetate, which is a potent inhibitor of the succinate dehydrogenase activity, is further isomerized into keto-oxaloacetate (By similarity).
  Evidence for the pathway: by similarity
Member: Succinate dehydrogenase [ubiquinone] cytochrome b small subunit B, mitochondrial, gene sdhd-b, UniProt Q6AZV0
  Location: Mitochondrion inner membrane; Multi-pass membrane protein
  Function: Membrane-anchoring subunit of succinate dehydrogenase (SDH) that is involved in complex II of the mitochondrial electron transport chain and is responsible for transferring electrons from succinate to ubiquinone (coenzyme Q) (By similarity). SDH also oxidizes malate to the non-canonical enol form of oxaloacetate, enol-oxaloacetate. Enol-oxaloacetate, which is a potent inhibitor of the succinate dehydrogenase activity, is further isomerized into keto-oxaloacetate (By similarity).
  Evidence for the pathway: by similarity

Sub-pathway: fumarate from succinate (eukaryal route)
Step 1 of 1: Succinate dehydrogenase [ubiquinone] flavoprotein subunit A, mitochondrial, gene sdha-a, UniProt Q6PA58, EC 1.3.5.1, 1.1.5.-
  a ubiquinone + succinate = a ubiquinol + fumarate [RHEA:13713]
  (R)-malate + a quinone => enol-oxaloacetate + a quinol [RHEA:79827]
  (S)-malate + a quinone => enol-oxaloacetate + a quinol [RHEA:79831]
  Cofactors: FAD
  Regulation: Enol-oxaloacetate inhibits the succinate dehydrogenase activity.
  Location: Mitochondrion inner membrane; Peripheral membrane protein; Matrix side
  Evidence for the pathway: by similarity
Step 1 of 1: Succinate dehydrogenase [ubiquinone] flavoprotein subunit B, mitochondrial, gene sdha-b, UniProt Q801S2, EC 1.3.5.1, 1.1.5.-
  a ubiquinone + succinate = a ubiquinol + fumarate [RHEA:13713]
  (R)-malate + a quinone => enol-oxaloacetate + a quinol [RHEA:79827]
  (S)-malate + a quinone => enol-oxaloacetate + a quinol [RHEA:79831]
  Cofactors: FAD
  Regulation: Enol-oxaloacetate inhibits the succinate dehydrogenase activity.
  Location: Mitochondrion inner membrane; Peripheral membrane protein; Matrix side
  Function: Flavoprotein (FP) subunit of succinate dehydrogenase (SDH) that is involved in complex II of the mitochondrial electron transport chain and is responsible for transferring electrons from succinate to ubiquinone (coenzyme Q) (By similarity). SDH also oxidizes malate to the non-canonical enol form of oxaloacetate, enol-oxaloacetate. Enol-oxaloacetate, which is a potent inhibitor of the succinate dehydrogenase activity, is further isomerized into keto-oxaloacetate (By similarity).
  Evidence for the pathway: by similarity
Step 1 of 1: Succinate dehydrogenase [ubiquinone] iron-sulfur subunit, mitochondrial, gene sdhb, UniProt Q3B8J8, EC 1.3.5.1, 1.1.5.-
  a quinone + succinate = fumarate + a quinol [RHEA:40523]
  (R)-malate + a quinone => enol-oxaloacetate + a quinol [RHEA:79827]
  (S)-malate + a quinone => enol-oxaloacetate + a quinol [RHEA:79831]
  Cofactors: [2Fe-2S] cluster, [3Fe-4S] cluster, [4Fe-4S] cluster
  Regulation: Enol-oxaloacetate inhibits the succinate dehydrogenase activity.
  Location: Mitochondrion inner membrane; Peripheral membrane protein; Matrix side
  Function: Iron-sulfur protein (IP) subunit of the succinate dehydrogenase complex (mitochondrial respiratory chain complex II), responsible for transferring electrons from succinate to ubiquinone (coenzyme Q) (By similarity). SDH also oxidizes malate to the non-canonical enol form of oxaloacetate, enol-oxaloacetate. Enol-oxaloacetate, which is a potent inhibitor of the succinate dehydrogenase activity, is further isomerized into keto-oxaloacetate (By similarity).

Sub-pathway: isocitrate from oxaloacetate
Step 1 of 2: Citrate synthase, mitochondrial, gene cs, UniProt Q7ZWZ5, EC 2.3.3.1
  oxaloacetate + acetyl-CoA + H2O = citrate + CoA + H(+) [RHEA:16845]
  Location: Mitochondrion matrix
  Function: Key enzyme of the Krebs tricarboxylic acid cycle which catalyzes the synthesis of citrate from acetyl coenzyme A and oxaloacetate.

Pathway: tricarboxylic acid cycle (carbohydrate metabolism) in Xenopus laevis (African clawed frog).
